Reaction: N-Formimino-L-aspartate <=> 4-Imidazolone-5-acetate + H2O
KEGG reaction R04214

Equation:
N-Formimino-L-aspartate <=> 4-Imidazolone-5-acetate + H2O

Compounds:
H2O (C00001, H2O)
N-Formimino-L-aspartate (C03409, C5H8N2O4)
4-Imidazolone-5-acetate (C05133, C5H6N2O3)

Substrate-product pairs:
N-Formimino-L-aspartate / 4-Imidazolone-5-acetate (RC00683)

Pathways:
Histidine metabolism (map00340)
Metabolic pathways (map01100)

Enzymes:
(EC 3.5.2.-)
